Organism: Sulfurovum sp. (strain NBC37-1)

Sub-pathway: GMP from XMP (L-Gln route)
Step 1 of 1: GMP synthase [glutamine-hydrolyzing], gene guaA (SUN_1897), UniProt A6QBI5, EC 6.3.5.2
  XMP + L-glutamine + ATP + H2O = GMP + L-glutamate + AMP + diphosphate + 2 H(+) [RHEA:11680]
  Evidence for the pathway: by sequence model

Pathway: GMP biosynthesis (purine metabolism) in Sulfurovum sp. (strain NBC37-1).
